MNXR179756: nk

Reaction: alpha-D-glucose [side 1] = D-glucose [side 2]
Mass and charge balanced. Transport between compartments.
Compounds:
- alpha-D-glucose (MNXM1105027; chebi:17925), C6H12O6, charge 0, SMILES OC[C@H]1O[C@H](O)[C@H](O)[C@@H](O)[C@@H]1O
- D-glucose (MNXM1364061; chebi:4167), C6H12O6, charge 0, SMILES OC[C@H]1OC(O)[C@H](O)[C@@H](O)[C@@H]1O

The same reaction in each source database:
- ModelSEED rxn31356 (nk; R_Ex8): alpha-D-Glucose [outside] = D-Glucose [inside]
